A KEGG ortholog group

Reactions catalysed
  (Indol-3-yl)acetamide + H2O <=> Indole-3-acetate + Ammonia (R03096)

Pathways
  Tryptophan metabolism (map00380)
  Metabolic pathways (map01100)

The ortholog described above: indoleacetamide hydrolase
KEGG ortholog K21801
Symbol: iaaH
EC: 3.5.1.-

Cross-references
  COG: COG0154
  GO: 0043864

References
  Yamada T et al. Nucleotide sequences of the Pseudomonas savastanoi indoleacetic acid genes show homology with Agrobacterium tumefaciens T-DNA. Proc Natl Acad Sci U S A 82:6522-6 (1985) PMID:16593610
